Candidate Homo sapiens genes, from OCR of the figure and alias matching: TNF, PXN, VCL, NACA, LEF1, FN1, KRT18, VIM, BMP2, MMP9, MT-CO2, CAT

Caption: The ILK Signalling pathway generated using IPA. The genes with an outer pink border are present in this dataset. Those coloured in green are downregulated in the FLNC cardiac specimens and those that are coloured in red/pink are upregulated compared to the control group.
Paper: RNA sequencing-based transcriptome profiling of cardiac tissue implicates novel putative disease mechanisms in FLNC-associated arrhythmogenic cardiomyopathy. Charlotte L. Hall, et al. Int J Cardiol. :S0167-5273(19)35100-9. PMC6940594, F4
Pathway figure: ILK Signalling pathway generated using IPA
